# dodecenoyl-CoA isomerase (3-hydroxy-3-methylglutaryl-CoA transporter, ?, UniProt Z0Z000)

Organism: not recorded

## Function
3-hydroxy-3-methylglutaryl-CoA transporter is a predicted transporter localized to the mitochondria inner membrane that is theorized to import 3-hydroxy-3-methylglutaryl-CoA into the mitochondrial matrix from the cytosol.

## Reactions catalysed
trans3,cis-5-dienoyl-CoA => trans-2,trans-4-dienoyl-CoA